MNXR161501: Phospholipid: diacylglycerol acyltransferase (16:1(9Z)/16:0/16:0)

Reaction: 1,2-Diacyl-sn-glycerol(16:1(9Z)/16:0) (MNXM1091520) + Phosphatidylcholine(16:0/16:0) (MNXM1093717) = 1-16:0-2-lysophosphatidylcholine (MNXM1091649) + Triacylglycerol (16:1(9Z)/16:0/16:0) (MNXM1094190)
Not balanced or not checked.
Compounds:
- 1,2-Diacyl-sn-glycerol(16:1(9Z)/16:0) (MNXM1091520; biggM:12dgr1619Z160)
- Phosphatidylcholine(16:0/16:0) (MNXM1093717; biggM:pc160)
- 1-16:0-2-lysophosphatidylcholine (MNXM1091649; biggM:1agpc160)
- Triacylglycerol (16:1(9Z)/16:0/16:0) (MNXM1094190; biggM:tag1619Z160160)

The same reaction in each source database:
- BiGG PLDAGAT_HDE_PALM_PALM_PC_2_c (Phospholipid: diacylglycerol acyltransferase (16:1(9Z)/16:0/16:0)): 1-16:0-2-lysophosphatidylcholine + Triacylglycerol (16:1(9Z)/16:0/16:0) = 1,2-Diacyl-sn-glycerol(16:1(9Z)/16:0) + Phosphatidylcholine(16:0/16:0)
